CAMK2
Homo sapiens, iPTMnet

Substrates (phosphorylation sites) (3):
- APOBEC3G (apolipoprotein B mRNA editing enzyme catalytic subunit 3G): T218 (UniProt); PMID 21659520
- SMAD2 (SMAD family member 2): S240 (UniProt); PMID 11879191
- STAT1 (signal transducer and activator of transcription 1): S727 (UniProt); PMID 11972023
